YY1
Organism: Homo sapiens

Complexes listed under this subunit:
- YY1, MBTD1 x2 [PDB; PDB:4c5i]
- Yy1-Ppargc1a complex: YY2, YY1, PPARGC1A [Compleat; PMID 18046414]
- hs4 enhancer complex (slow migrating complex): YY1, RELB [CORUM, Compleat; PMID 14707079]